A compound

[Properties]
  Formula: C15H26N2O
  Exact mass: 250.2045
  Mol weight: 250.38

This compound is Leontiformine.
KEGG compound C10771

[Cross-references]
  CAS: 29073-26-5
  PubChem: 12954
  ChEBI: 6410
  KNApSAcK: C00002224
  J-GLOBAL: J17.263D
